Thermodynamics of the reactions of 3-hydroxybutyrate dehydrogenase (EC 1.1.1.30), NIST TECRDB

(R)-3-hydroxybutanoate(aq) + NAD(aq) = 3-oxobutanoate(aq) + NADH(aq)
  Shuster C.W.; Doudoroff M.; J. Biol. Chem.; 237 603 (1962). Method: spectrophotometry. Buffer: Tris (0.033 mol dm-3) + HCl.
  - K' 0.13, T 305.15 K, pH 8, rating C
(R)-3-hydroxybutanoate(aq) + NAD(aq) = 3-oxobutanoate(aq) + NADH(aq)
  Krebs H.A.; Mellanby J.; Williamson D.H.; Biochem. J.; 82 96 (1962). Method: spectrophotometry. Buffer: Tris (0.033 mol dm-3) and phosphate.
  - K' 0.609, T 298.15 K, pH 8.7, rating A
  - K' 0.417, T 298.15 K, pH 8.55, rating A
  - K' 0.193, T 298.15 K, pH 8.1, rating A
  - K' 0.0772, T 298.15 K, pH 7.7, rating A
  - K' 0.052, T 298.15 K, pH 7.6, rating A
  - K' 0.0194, T 298.15 K, pH 7.05, rating A
  - K' 0.0146, T 298.15 K, pH 7, rating A
  - K' 0.0335, T 298.15 K, pH 7.4, rating A
(R)-3-hydroxybutanoate(aq) + NAD(aq) = 3-oxobutanoate(aq) + NADH(aq)
  Williamson D.H.; Lund P.; Krebs H.A.; Biochem. J.; 103 514 (1967). Method: spectrophotometry. Buffer: phosphate (0.0125 mol dm-3 to 0.10 mol dm-3).
  - K' 0.0526, T 311.15 K, pH 7.04, I 0.134 M, rating A
  - K' 0.0561, T 311.15 K, pH 7.09, I 0.073 M, rating A
  - K' 0.0482, T 311.15 K, pH 7.1, I 0.042 M, rating A
  - K' 0.0494, T 311.15 K, pH 7, I 0.255 M, rating A
(R)-3-hydroxybutanoate(aq) + NAD(aq) = 3-oxobutanoate(aq) + NADH(aq)
  Doudoroff M.; Merrick J.M.; Contopoulou R.; Fed. Proc. Fed. Am. Soc. Exp. Biol.; 20 272 (1961). Buffer: Tris.
  - K' 0.13, T 305.15 K, pH 8, rating C
(R)-3-hydroxybutanoate(aq) + NAD(aq) = 3-oxobutanoate(aq) + NADH(aq)
  Lynen F.; Ochoa S.; Biochim. Biophys. Acta; 12 299 (1953).
  - K' 0.0019, T 298.15 K, pH 7, rating D
(R)-3-hydroxybutanoate(aq) + NAD(aq) = 3-oxobutanoate(aq) + NADH(aq)
  Konstanczak J.; Polster J.; Z. Naturforsch. A: Phys. Phys. Chem. Kosmophys.; 41 1352 (1986). Method: spectrophotometry. Buffer: glycine.
  - K' 1.66, T 298.15 K, pH 9.15, rating C